NPR3
Organism: Homo sapiens
Identifier: P17342
Protein name: Atrial natriuretic peptide receptor 3

Regulation collected from pathway and interaction resources:
- NPPA (Natriuretic peptides A) activates NPR3 [CellTalkDB, EMBRACE, Fantom5, HINT, HPMR, HPRD, KEGG, Lit-BM-17, Ramilowski2015, SPIKE, STRING, Wang, connectomeDB2020, iTALK; PMID 21697332169733, 2169733, 12488235, 1309330, 1660465, 1672777, 16870210, 16713569]
- NPPB (Natriuretic peptides B) activates NPR3 [CellTalkDB, Fantom5, HINT, HPMR, HPRD, KEGG, Lit-BM-17, Ramilowski2015, STRING, Wang, connectomeDB2020, iTALK; PMID 1309330, 7901875, 1660465, 1672777, 16870210, 79]
- NPPC (C-type natriuretic peptide) activates NPR3 [CellTalkDB, Cellinker, EMBRACE, Fantom5, HINT, HPRD, KEGG, Ramilowski2015, STRING, connectomeDB2020, iTALK; PMID 11533490, 1309330, 1660465, 1672777, 13]
- OSTN (Osteocrin) inhibits NPR3 [CellChatDB, CellTalkDB, EMBRACE, Fantom5, Guide2Pharma, Ramilowski2015, connectomeDB2020, iTALK, scConnect; PMID 17951249, 29326144]
- VIP (VIP peptides) acts on NPR3 [CellTalkDB, Fantom5, STRING, iTALK; PMID 16723209]
- Signalling regulators without a cited paper, each activates NPR3: CDA, CNP [KEGG]; EDN1 [Wang]
- AR (Androgen receptor) regulates transcription of NPR3 [HTRIdb; PMID 20610535]
- Binding partners, no direction known: NPR3 [HINT, HPRD; PMID 11533490, 16870210]

Intercellular roles and location: cell surface, extracellular, intracellular, plasma membrane, plasma membrane transmembrane, receptor, transmembrane, transmembrane predicted